Organism: Homo sapiens

Receptors in cell-cell communication lists:
- CD44 (CD44 antigen): listed by CellTalkDB, EMBRACE (via LIANA), LIANA consensus, LRdb, OmniPath ligrecextra, Ramilowski 2015, iTALK; putative; PMID 32196115

Ligand: PKM
Protein name: Pyruvate kinase PKM